 (BioModels MODEL2408040001): Transport, Membrane (part 1 of 2)
Organism: an unnamed organism
167 reactions and 172 genes.

1. 1,4-alpha-D-glucan transport via ABC system
   H2O [cytoplasm] + ATP [cytoplasm] + 1,4-alpha-D-glucan [extracellular] => H+ [cytoplasm] + ADP [cytoplasm] + Phosphate [cytoplasm] + 1,4-alpha-D-glucan [cytoplasm]
   Genes: SCO2229 and SCO2230 and SCO2231 and SCO4240

2. 5-Dehydro-D-gluconate transport via proton symport, reversible
   H+ [extracellular] + 5-Dehydro-D-gluconate [extracellular] <=> H+ [cytoplasm] + 5-Dehydro-D-gluconate [cytoplasm]
   Genes: SCO1680 or SCO4991

3. 5-Methylthio-D-ribose transport via proton symport
   H+ [cytoplasm] + 5-Methylthio-D-ribose [cytoplasm] => H+ [extracellular] + 5-Methylthio-D-ribose [extracellular]

4. D-arabinitol transport via ABC system
   H2O [cytoplasm] + ATP [cytoplasm] + D-Arabinitol [extracellular] => H+ [cytoplasm] + D-Arabinitol [cytoplasm] + ADP [cytoplasm] + Phosphate [cytoplasm]
   Genes: SCO1899 and SCO1900 and SCO1898 and SCO4240

5. 4-aminobutyrate transport in via proton symport
   H+ [extracellular] + 4-Aminobutanoate [extracellular] => H+ [cytoplasm] + 4-Aminobutanoate [cytoplasm]
   Genes: SCO2628 or SCO2631

6. acetaldehyde reversible transport
   Acetaldehyde [extracellular] <=> Acetaldehyde [cytoplasm]
   Genes: none (spontaneous)

7. N-Acetyl-D-glucosamine transport via PEP:Pyr PTS
   Phosphoenolpyruvate [cytoplasm] + N-Acetyl-D-glucosamine [extracellular] => Pyruvate [cytoplasm] + N-Acetyl-D-glucosamine 6-phosphate [cytoplasm]
   Genes: SCO2905 and SCO2906 and SCO2907 and SCO1391 and SCO5841

8. pyruvate reversible transport via proton symport
   H+ [extracellular] + Pyruvate [extracellular] <=> H+ [cytoplasm] + Pyruvate [cytoplasm]

9. O-Acetyl-L-serine transport via facilitated transport
   O-Acetyl-L-serine [cytoplasm] <=> O-Acetyl-L-serine [extracellular]
   Genes: SCO2756

10. Na+/Acetate symport
   Acetate [extracellular] + Sodium [extracellular] => Acetate [cytoplasm] + Sodium [cytoplasm]
   Genes: SCO1822

11. actinorhodin transport via facilitated transport
   2 NAD+ [cytoplasm] + Actinorhodin [cytoplasm] => 2 NADH [cytoplasm] + gamma-actinorhodin [extracellular]
   Genes: SCO5083 and SCO5084

12. adenine transport via proton symport (reversible)
   H+ [extracellular] + Adenine [extracellular] <=> H+ [cytoplasm] + Adenine [cytoplasm]
   Genes: SCO6212 or SCO6214 or SCO4334 or SCO6173

13. adenosine transport in via proton symport, reversible
   H+ [extracellular] + Adenosine [extracellular] <=> H+ [cytoplasm] + Adenosine [cytoplasm]

14. 2-oxoglutarate reversible transport via symport
   H+ [extracellular] + 2-Oxoglutarate [extracellular] <=> H+ [cytoplasm] + 2-Oxoglutarate [cytoplasm]
   Genes: SCO6690

15. L-alanine transport via ABC system
   H2O [cytoplasm] + ATP [cytoplasm] + L-Alanine [extracellular] => H+ [cytoplasm] + L-Alanine [cytoplasm] + ADP [cytoplasm] + Phosphate [cytoplasm]
   Genes: (SCO0709 and SCO0710 and SCO0707 and SCO0708 and SCO0706) or (SCO2011 and SCO2012 and SCO2009 and SCO2010 and SCO2008) or (SCO7181 and SCO7182 and SCO7183 and SCO7184 and SCO7185)

16. L-alanine reversible transport via proton symport
   H+ [extracellular] + L-Alanine [extracellular] <=> H+ [cytoplasm] + L-Alanine [cytoplasm]
   Genes: SCO2914

17. D-alanyl-D-alanine (DalaDala) transport via ABC system
   H2O [cytoplasm] + ATP [cytoplasm] + D-Alanyl-D-alanine [extracellular] => H+ [cytoplasm] + ADP [cytoplasm] + Phosphate [cytoplasm] + D-Alanyl-D-alanine [cytoplasm]
   Genes: (SCO5115 and SCO5112 and SCO5114 and SCO5110 and SCO5113) or (SCO5120 and SCO5121 and SCO5118 and SCO5119 and SCO5117) or (SCO5712 and SCO5713 and SCO5714 and SCO5716)

18. L-alanine transport in via sodium symport
   L-Alanine [extracellular] + Sodium [extracellular] => L-Alanine [cytoplasm] + Sodium [cytoplasm]
   Genes: SCO7197

19. allantoin transport in via proton symport
   H+ [extracellular] + Allantoin [extracellular] <=> H+ [cytoplasm] + Allantoin [cytoplasm]
   Genes: SCO6417 or SCO7500

20. L-arabinose transport via ABC system, EC 3.6.3.17
   H2O [cytoplasm] + ATP [cytoplasm] + L-Arabinose [extracellular] => H+ [cytoplasm] + L-Arabinose [cytoplasm] + ADP [cytoplasm] + Phosphate [cytoplasm]
   Genes: SCO6567 and SCO6568 and SCO6569

21. L-asparagine reversible transport via proton symport
   H+ [extracellular] + L-Asparagine [extracellular] <=> H+ [cytoplasm] + L-Asparagine [cytoplasm]
   Genes: SCO6734

22. arsenite efflux via ATP hydrolysis
   H2O [cytoplasm] + ATP [cytoplasm] + arsenite [cytoplasm] => H+ [cytoplasm] + ADP [cytoplasm] + Phosphate [cytoplasm] + arsenite [extracellular]
   Genes: SCO7367 or SCO3577 or SCO3578

23. L-aspartate transport via ABC system, EC 3.6.3.21
   H2O [cytoplasm] + ATP [cytoplasm] + L-Aspartate [extracellular] => H+ [cytoplasm] + L-Aspartate [cytoplasm] + ADP [cytoplasm] + Phosphate [cytoplasm]
   Genes: SCO5777 and SCO5774 and SCO5775 and SCO5776

24. L-aspartate transport in via proton symport
   H+ [extracellular] + L-Aspartate [extracellular] => H+ [cytoplasm] + L-Aspartate [cytoplasm]
   Genes: SCO4498

25. Aspartate transport via proton symport (2 H)
   2 H+ [extracellular] + L-Aspartate [extracellular] => 2 H+ [cytoplasm] + L-Aspartate [cytoplasm]
   Genes: SCO5436

26. beta-alanine transport in via proton symport
   H+ [extracellular] + beta-Alanine [extracellular] => H+ [cytoplasm] + beta-Alanine [cytoplasm]
   Genes: SCO2914

27. (R)-3-Hydroxybutanoate transport via proton symport
   H+ [extracellular] + (R)-3-Hydroxybutanoate [extracellular] <=> H+ [cytoplasm] + (R)-3-Hydroxybutanoate [cytoplasm]

28. Biotin transport via proton symport
   H+ [extracellular] + Biotin [extracellular] => H+ [cytoplasm] + Biotin [cytoplasm]

29. Cobinamide transport via ABC system (uptake)
   H2O [cytoplasm] + ATP [cytoplasm] + Cobinamide [extracellular] => H+ [cytoplasm] + ADP [cytoplasm] + Phosphate [cytoplasm] + Cobinamide [cytoplasm]

30. Cob(1)alamin transport via ABC system, EC 3.6.3.33
   H2O [cytoplasm] + ATP [cytoplasm] + Cob(I)alamin [extracellular] => H+ [cytoplasm] + ADP [cytoplasm] + Phosphate [cytoplasm] + Cob(I)alamin [cytoplasm]

31. calcium-dependent antibiotics 2b transport via ABC system
   H2O [cytoplasm] + ATP [cytoplasm] + calcium-dependent antibiotics 2b [cytoplasm] => H+ [cytoplasm] + ADP [cytoplasm] + Phosphate [cytoplasm] + calcium-dependent antibiotics 2b [extracellular]
   Genes: (SCO3223 and SCO3224) or SCO3235

32. cellobiose transport via ABC system
   H2O [cytoplasm] + ATP [cytoplasm] + Cellobiose [extracellular] => H+ [cytoplasm] + Cellobiose [cytoplasm] + ADP [cytoplasm] + Phosphate [cytoplasm]
   Genes: (SCO2796 and SCO2797 and SCO2795 and SCO4240) or (SCO7556 and SCO7557 and SCO7555 and SCO4240)

33. choline transport via ABC system
   H2O [cytoplasm] + ATP [cytoplasm] + Choline [extracellular] => H+ [cytoplasm] + ADP [cytoplasm] + Phosphate [cytoplasm] + Choline [cytoplasm]
   Genes: (SCO2931 and SCO2930 and SCO2932 and SCO2933) or (SCO6062 and SCO6063 and SCO6064 and SCO6065)

34. choline transport via proton symport
   H+ [extracellular] + Choline [extracellular] => H+ [cytoplasm] + Choline [cytoplasm]
   Genes: SCO6739

35. chitobiose transport via ABC system
   H2O [cytoplasm] + ATP [cytoplasm] + N,N'-diacetylchitobiose [extracellular] => H+ [cytoplasm] + N,N'-diacetylchitobiose [cytoplasm] + ADP [cytoplasm] + Phosphate [cytoplasm]
   Genes: (SCO5232 and SCO5233 and SCO5234 and SCO4240) or (SCO6005 and SCO6006 and SCO6007 and SCO4240)

36. CO2 transporter via diffusion
   CO2 [extracellular] <=> CO2 [cytoplasm]
   Genes: none (spontaneous)

37. cytosine transport in via proton symport
   H+ [extracellular] + Cytosine [extracellular] => H+ [cytoplasm] + Cytosine [cytoplasm]
   Genes: SCO0572

38. cytosine transport in via proton symport, reversible
   H+ [extracellular] + Cytosine [extracellular] <=> H+ [cytoplasm] + Cytosine [cytoplasm]
   Genes: SCO5524 or SCO5579

39. cytidine transport in via proton symport, reversible
   H+ [extracellular] + Cytidine [extracellular] <=> H+ [cytoplasm] + Cytidine [cytoplasm]

40. deoxyadenosine transport in via proton symport
   H+ [extracellular] + Deoxyadenosine [extracellular] => H+ [cytoplasm] + Deoxyadenosine [cytoplasm]

41. D-alanine transport in via proton symport
   H+ [extracellular] + D-Alanine [extracellular] => H+ [cytoplasm] + D-Alanine [cytoplasm]
   Genes: SCO2914

42. M-diaminopimelic acid ABC transport
   H2O [cytoplasm] + ATP [cytoplasm] + meso-2,6-Diaminoheptanedioate [extracellular] => H+ [cytoplasm] + ADP [cytoplasm] + Phosphate [cytoplasm] + meso-2,6-Diaminoheptanedioate [cytoplasm]

43. deoxycytidine transport in via proton symport
   H+ [extracellular] + Deoxycytidine [extracellular] => H+ [cytoplasm] + Deoxycytidine [cytoplasm]

44. 2-dehydro-3-deoxy-D-gluconate transport via proton symport, reversible
   H+ [extracellular] + 2-Dehydro-3-deoxy-D-gluconate [extracellular] <=> H+ [cytoplasm] + 2-Dehydro-3-deoxy-D-gluconate [cytoplasm]

45. deoxyguanosine transport in via proton symport
   H+ [extracellular] + Deoxyguanosine [extracellular] => H+ [cytoplasm] + Deoxyguanosine [cytoplasm]

46. Dihydroxyacetone transport via facilitated diffusion
   Dihydroxyacetone [extracellular] <=> Dihydroxyacetone [cytoplasm]

47. deoxyinosine transport in via proton symport
   H+ [extracellular] + Deoxyinosine [extracellular] => H+ [cytoplasm] + Deoxyinosine [cytoplasm]

48. D-lactate transport via proton symport
   H+ [extracellular] + D-Lactate [extracellular] <=> H+ [cytoplasm] + D-Lactate [cytoplasm]
   Genes: SCO3029

49. deoxyribose transport via diffusion
   Deoxyribose [extracellular] <=> Deoxyribose [cytoplasm]

50. deoxyuridine transport in via proton symport
   H+ [extracellular] + Deoxyuridine [extracellular] => H+ [cytoplasm] + Deoxyuridine [cytoplasm]

51. epimelibiose transport in via symport
   H+ [extracellular] + Epimelibiose [extracellular] => H+ [cytoplasm] + Epimelibiose [cytoplasm]

52. ethanolamine transport in via proton symport
   H+ [extracellular] + Ethanolamine [extracellular] => H+ [cytoplasm] + Ethanolamine [cytoplasm]

53. ethanol reversible transport via diffusion
   Ethanol [extracellular] <=> Ethanol [cytoplasm]
   Genes: none (spontaneous)

54. formaldehyde transport via diffusion
   Formaldehyde [extracellular] <=> Formaldehyde [cytoplasm]
   Genes: none (spontaneous)

55. formate transport via diffusion
   Formate [cytoplasm] => Formate [extracellular]
   Genes: none (spontaneous)

56. D-fructose transport via PEP:Pyr PTS
   Phosphoenolpyruvate [cytoplasm] + D-Fructose [extracellular] => Pyruvate [cytoplasm] + D-Fructose 1-phosphate [cytoplasm]
   Genes: SCO3196 and SCO1391 and SCO5841

57. Fumarate transport via proton symport (2 H)
   2 H+ [extracellular] + Fumarate [extracellular] => 2 H+ [cytoplasm] + Fumarate [cytoplasm]
   Genes: SCO5436

58. D-galactonate transport via proton symport
   H+ [extracellular] + D-Galactonate [extracellular] => H+ [cytoplasm] + D-Galactonate [cytoplasm]
   Genes: SCO0313

59. 1-alpha-D-Galactosyl-myo-inositol transport in via symport
   H+ [extracellular] + 1-alpha-D-Galactosyl-myo-inositol [extracellular] => H+ [cytoplasm] + 1-alpha-D-Galactosyl-myo-inositol [cytoplasm]

60. galactose transport via sodium symport
   D-Galactose [extracellular] + Sodium [extracellular] => D-Galactose [cytoplasm] + Sodium [cytoplasm]
   Genes: SCO3139

61. galactosylglycerol transport in via symport
   H+ [extracellular] + Galactosylglycerol [extracellular] => H+ [cytoplasm] + Galactosylglycerol [cytoplasm]

62. D-gluconate transport via proton symport, reversible
   H+ [extracellular] + D-Gluconate [extracellular] <=> H+ [cytoplasm] + D-Gluconate [cytoplasm]
   Genes: SCO1680 or SCO4991

63. D-glucarate transport via proton symport, reversible
   H+ [extracellular] + D-Glucarate [extracellular] <=> H+ [cytoplasm] + D-Glucarate [cytoplasm]
   Genes: SCO2541

64. D-glucose transport in via proton symport
   D-Glucose [extracellular] + H+ [extracellular] => H+ [cytoplasm] + D-Glucose [cytoplasm]
   Genes: SCO5578 or SCO7153

65. L-glutamine transport via ABC system, EC 3.6.3.21
   H2O [cytoplasm] + ATP [cytoplasm] + L-Glutamine [extracellular] => H+ [cytoplasm] + L-Glutamine [cytoplasm] + ADP [cytoplasm] + Phosphate [cytoplasm]
   Genes: SCO5258 and SCO5259 and SCO5260

66. L-glutamate transport via ABC system, EC 3.6.3.21
   H2O [cytoplasm] + ATP [cytoplasm] + L-Glutamate [extracellular] => H+ [cytoplasm] + L-Glutamate [cytoplasm] + ADP [cytoplasm] + Phosphate [cytoplasm]
   Genes: SCO5777 and SCO5774 and SCO5775 and SCO5776

67. L-glutamate transport via proton symport, reversible
   H+ [extracellular] + L-Glutamate [extracellular] <=> H+ [cytoplasm] + L-Glutamate [cytoplasm]
   Genes: SCO4498

68. Glyceraldehyde facilitated diffusion
   D-Glyceraldehyde [extracellular] <=> D-Glyceraldehyde [cytoplasm]
   Genes: SCO1659 or SCO4057

69. Glycine betaine transport via ABC system
   H2O [cytoplasm] + ATP [cytoplasm] + Glycine betaine [extracellular] => H+ [cytoplasm] + ADP [cytoplasm] + Phosphate [cytoplasm] + Glycine betaine [cytoplasm]
   Genes: (SCO2931 and SCO2930 and SCO2932 and SCO2933) or (SCO6062 and SCO6063 and SCO6064 and SCO6065)

70. Glycine betaine transport via proton symport
   H+ [extracellular] + Glycine betaine [extracellular] => H+ [cytoplasm] + Glycine betaine [cytoplasm]
   Genes: SCO1225 or SCO2336 or SCO7395

71. D-glycerate transport via proton symport, reversible
   H+ [extracellular] + (R)-Glycerate [extracellular] <=> H+ [cytoplasm] + (R)-Glycerate [cytoplasm]
   Genes: SCO2541

72. glycolate transport via proton symport (irreversible)
   H+ [extracellular] + Glycolate [extracellular] => H+ [cytoplasm] + Glycolate [cytoplasm]
   Genes: SCO3029

73. glycolate transport via sodium symport
   Glycolate [extracellular] + Sodium [extracellular] => Glycolate [cytoplasm] + Sodium [cytoplasm]
   Genes: SCO1822

74. glycerol transport via channel
   Glycerol [cytoplasm] <=> Glycerol [extracellular]
   Genes: SCO1659 or SCO4057

75. glycine reversible transport via proton symport
   H+ [extracellular] + Glycine [extracellular] <=> H+ [cytoplasm] + Glycine [cytoplasm]
   Genes: SCO2914

76. glycine transport in via sodium symport
   Glycine [extracellular] + Sodium [extracellular] => Glycine [cytoplasm] + Sodium [cytoplasm]
   Genes: SCO7197

77. guanosine transport in via proton symport
   H+ [extracellular] + Guanosine [extracellular] => H+ [cytoplasm] + Guanosine [cytoplasm]

78. Guanine transport via diffusion
   Guanine [extracellular] <=> Guanine [cytoplasm]

79. guanine transport in via proton symport
   H+ [extracellular] + Guanine [extracellular] => H+ [cytoplasm] + Guanine [cytoplasm]
   Genes: SCO6212 or SCO6214

80. hydrogen peroxide transport via diffusion
   Hydrogen peroxide [extracellular] <=> Hydrogen peroxide [cytoplasm]
   Genes: none (spontaneous)

81. H2O transport via diffusion
   H2O [extracellular] <=> H2O [cytoplasm]
   Genes: none (spontaneous)

82. h2s transport
   Hydrogen sulfide [extracellular] <=> Hydrogen sulfide [cytoplasm]
   Genes: none (spontaneous)

83. L-histidine reversible transport via proton symport
   H+ [extracellular] + L-Histidine [extracellular] <=> H+ [cytoplasm] + L-Histidine [cytoplasm]
   Genes: SCO2914

84. L-homoserineserine efflux via proton symport
   H+ [extracellular] + L-Homoserine [cytoplasm] => H+ [cytoplasm] + L-Homoserine [extracellular]
   Genes: SCO4374 or SCO3362

85. L-idonate transport via proton symport, reversible, EC 3.6.3
   H+ [extracellular] + L-Idonate [extracellular] <=> H+ [cytoplasm] + L-Idonate [cytoplasm]
   Genes: SCO1680 or SCO4991